Organism: multiple species (generic pathway)

Steps (the source gives no order; links and order are inferred where one step's product is used by another), forming a cycle whose starting point here is arbitrary:

Step 1. State transition
Inputs: Gialpha {active}
Outputs: Gialpha + P
Takes place in: cytosol
Enzyme or catalyst: RGS
Where:
  Gialpha: family of Homo sapiens GNAI1, GNAI2, GNAI3; Bos taurus GNAI1; Branchiostoma floridae LOC118415195; Canis lupus familiaris GNAI2; Danio rerio gnai3, gnai1, gnai2b, gnaia; Gallus gallus GNAI1; Macaca mulatta GNAI3, GNAI2; Monodelphis domestica GNAI1; Mus musculus Gnai2, Gnai3, Gnai1; Ornithorhynchus anatinus GNAI1; Pan troglodytes GNAI3, GNAI2; Rattus norvegicus Gnai2, Gnai3; Xenopus tropicalis gnai3
  RGS: family of Homo sapiens RGS3, RGS8, RGS9, RGS13, RGS6, RGS1, RGS4, RGS12, RGS19, RGS2, RGS17, RGS14, RGS7, RGS18, RGS5, RGS16, RGS11; Anopheles gambiae 1271449; Bos taurus RGS5, RGS2, RGS16, RGS9, RGS17, RGS14, RGS19, RGS8, RGS1, RGS20, RGS7; Caenorhabditis elegans rgs-1; Canis lupus familiaris RGS2, RGS18, RGS17, RGS9, RGS4; Danio rerio rgs7a; Drosophila melanogaster Dhit, RSG7; Gallus gallus RGS6, RGS17, RGS20; Macaca mulatta RGS14, RGS2, RGS7, RGS6, RGS19, RGS11, RGS1, RGS13, RGS18, RGS12; Monodelphis domestica RGS17, F6UEK4; Mus musculus Rgs7, Rgs19, Rgs12, Rgs1, Rgs6, Rgs17, Rgs3, Rgs11, Rgs4, Rgs5, Rgs14, Rgs18, Rgs8, Rgs2, Rgs16, Rgs20, Rgs9; Pan troglodytes RGS14, RGS13, RGS17, RGS2, RGS11, RGS12, RGS18, RGS9, RGS7, RGS1, RGS16, RGS3; Rattus norvegicus Rgs17, Rgs18, Rgs20, Rgs14, Rgs19, Rgs7, Rgs4, Rgs8, Rgs5, Rgs16, Rgs2, Rgs12, Rgs3
Next: step 2

Step 2. Heterodimer association
Inputs: Gialpha + Complex (Gbeta/Ggamma)
Outputs: Complex (Gialpha/Gbeta/ Ggamma)
Takes place in: cytosol
Inhibited by: AGS3
Where:
  Complex (Gbeta/Ggamma) = complex of Gbeta, Ggamma
  Gbeta: family of Homo sapiens GNB1, GNB2; Arabidopsis thaliana GB1; Aspergillus nidulans FGSC A4 sfaD; Bos taurus GNB2, GNB1; Branchiostoma floridae LOC118430472; Caenorhabditis elegans gpb-1; Canis lupus familiaris GNB1; Cryptococcus deneoformans JEC21 CND03830; Danio rerio gnb1a, gnb1b, gnb4a; Dictyostelium discoideum gpbA; Dictyostelium purpureum DICPUDRAFT_93216; Drosophila melanogaster Gbeta76C; Ixodes scapularis Gbeta13F; Macaca mulatta GNB1; Monodelphis domestica GNB1; Mus musculus Gnb2, Gnb1; Neurospora crassa OR74A gnb-1; Ornithorhynchus anatinus GNB1; Pan troglodytes GNB2; Rattus norvegicus Gnb1, Gnb2; Saccharomyces cerevisiae S288C STE4; Schizosaccharomyces pombe 972h- git5; Sclerotinia sclerotiorum 1980 UF-70 SS1G_03482
  Ggamma: family of Homo sapiens GNG3, GNG5, GNG8, GNGT2, GNGT1, GNG7, GNG2, GNG12, GNG4, GNG10; Bos taurus GNGT2, GNG12, GNG3, GNG5, GNGT1, GNG13, GNG7, GNG2, GNG8, GNG10, GNG4; Canis lupus familiaris GNG3, GNG8, GNG13, LOC119877015, GNGT1, A0A8I3PWP4; Danio rerio gng3; Gallus gallus GNG5; Macaca mulatta GNG2, GNG7, GNG4, GNG12, GNG5; Monodelphis domestica GNG4, GNG13, A0A5F8GE23, GNG12, GNG8, GNG3; Mus musculus Gng3, Gngt2, Gng5, Gngt1, Gng7, Gng4, Gng13, Gng10, Gng2, Gng8, Gng12; Ornithorhynchus anatinus GNG4, GNG5, GNG2, GNG13, GNG7; Pan troglodytes GNG10, GNG5, GNG4, GNG3, GNG12, GNGT1; Rattus norvegicus Gng8, Gngt1, Gng3, Gng5, Gng12, Gng7; Xenopus tropicalis gng3, gng2
  Complex (Gialpha/Gbeta/ Ggamma) = complex of Ggamma, Gbeta, Gialpha
  AGS3: family of Homo sapiens GPSM1, GPSM2; Bos taurus GPSM1, GPSM2; Macaca mulatta GPSM1; Monodelphis domestica GPSM2; Mus musculus Gpsm2, Gpsm1; Pan troglodytes GPSM2; Rattus norvegicus Gpsm1
Next: step 3

Step 3. Heterodimer association
Inputs: Complex (Gialpha/Gbeta/ Ggamma) + GiPCR
Outputs: Complex (GiPCR/Gialpha/ Gbeta/Ggamma)
Takes place in: cytosol
Where:
  GiPCR: family of Homo sapiens GRM2, MTNR1B, DRD4, HTR1A, CHRM2, HTR5A, GRM3, HTR1B, DRD2, ADRA1B, DRD1, OPRK1, GPR50, ADORA2B, OPRM1, ADORA3, ADRA2B, GRM7, OPRD1, ADORA2A, HTR2B, ADRA2C, GRM6, ADRA1A, GRM5, OPRL1, CHRM1, CHRM5, CHRM3, ADORA1, HTR7, GRM1, SSTR3, SSTR5, HTR1E, DRD5, HTR2A, SSTR1, ADRA1D, HTR4, HTR1D, HTR1F, SSTR4, MTNR1A, CHRM4, HTR2C, GRM8, HTR6, SSTR2, GRM4; Anopheles gambiae 1275250, 1271793; Bos taurus DRD1, HTR6, OPRK1, GRM4, DRD2, CHRM2, GPR50, HTR1D, HTR2B, ADRA1B, HTR1B, OPRM1, SSTR1, CHRM1, ADRA1A, CHRM5, HTR7, HTR4, GRM3, GRM6, SSTR2, HTR1A, GRM2, ADORA1, HTR1F, ADORA3, HTR1E, GRM7; Caenorhabditis briggsae A0AAE8ZMC1; Caenorhabditis elegans mgl-1, gar-3; Canis lupus familiaris ADRA2B, OPRD1, CHRM3, GRM8, CHRM4, ADORA1, GRM5, GRM6, DRD2, ADORA2B, SSTR1, HTR1D, OPRK1, ADRA2C, HTR2C, ADORA2A; Danio rerio sstr2a, adra2c, adra2b, drd1a, oprm1, sstr1a, oprd1a, adra2a, drd1b; Drosophila melanogaster 5-HT1B, Dop1R2, AstC-R1, mAChR-B, 5-HT7, 5-HT1A, AdoR, Dop1R1, mAChR-A, mGluR, 5-HT2A; Gallus gallus GRM3, DRD2, GRM5, ADORA3, CHRM3, CHRM5, CHRM4, ADORA2B, CHRM2, HTR4, ADORA1, MTNR1B, MTNR1A; Macaca mulatta GRM5, HTR5A, GRM4, SSTR1, HTR2C, GRM7, DRD2, DRD1, DRD4, SSTR4, MTNR1A, HTR1A, CHRM3, GRM8, ADRA2B, GRM2, HTR2B, ADORA1, HTR1E, SSTR3, GRM1, CHRM5, HTR1F, HTR1D, DRD3, HTR1B, HTR2A, GRM3, GPR50, CHRM1, ADRA1A; Monodelphis domestica HTR1E, HTR1B, SSTR2, SSTR1, F6T0L6, CHRM2, GRM3, GRM4, A0A5F8GSQ7, OPRM1; Mus musculus Drd3, Sstr4, Grm4, Grm6, Adra2a, Chrm5, Chrm2, Oprk1, Chrm3, Gpr50, Oprl1, Htr2c, Htr7, Htr1a, Sstr2, Sstr5, Htr5b, Htr6, Adra2b, Htr1b, Oprd1, Htr1d, Grm3, Adra1d, Adora1, Adora2a, Grm1, Adora2b, Grm2, Sstr1, Htr2a, Grm7, Htr2b, Adra2c, Drd2, Mtnr1a, Adra1a, Grm5, Grm8, Drd5, Sstr3, Chrm1, Htr4, Htr1f, Drd4, Drd1, Adra1b, Oprm1, Chrm4, Htr5a; Ornithorhynchus anatinus SSTR2, HTR1F, GRM8; Pan troglodytes CHRM2, ADRA2A, DRD1, CHRM3, DRD5, ADORA2A, GRM3, HTR5A, OPRM1, HTR6, CHRM1, HTR4, HTR1E, ADORA1, HTR1F, OPRD1, HTR2A, HTR1B, ADRA1A, DRD3, HTR2B, GRM6, ADORA2B, SSTR4, GPR50, GRM7, MTNR1B, DRD2, HTR1A, HTR1D, ADRA1B, HTR2C, SSTR2, GRM4, DRD4, GRM1, GRM2, CHRM5; Rattus norvegicus Sstr2, Drd4, Drd5, Grm5, Htr5a, Htr5b, Sstr3, Adora3, Chrm5, Htr2a, Grm3, Htr2c, Chrm4, Adora2a, Grm1, Htr1d, Oprl1, Oprd1, Adora2b, Sstr5, Oprk1, Htr1a, Htr7, Adra2b, Htr4, Adra2c, Grm6, Adora1, Chrm2, Adra1d, Drd2, Htr1b, Chrm1, Drd3, Htr2b, Chrm3, Grm8, Htr1f, Oprm1, Grm2, Adra1a, Drd1; Xenopus tropicalis drd1c, drd5
  Complex (GiPCR/Gialpha/ Gbeta/Ggamma) = complex of Ggamma, Gbeta, Gialpha, GiPCR
Next: step 4

Step 4. Heterodimer association
Inputs: Complex (GiPCR/Gialpha/ Gbeta/Ggamma) [cytosol] + Ligand
Outputs: Complex (GiPCR/Gialpha/ Gbeta/Ggamma/ Ligand) {active} [cytosol]
Where:
  Complex (GiPCR/Gialpha/ Gbeta/Ggamma/ Ligand) {active} = complex of Ggamma, GiPCR, Gbeta, Ligand, Gialpha
Next: step 5

Step 5. Dissociation
Inputs: Complex (GiPCR/Gialpha/ Gbeta/Ggamma/ Ligand) {active} + GTP
Outputs: Gialpha {active} + Complex (Ligand/GiPCR) {active} + GDP + Complex (Gbeta/Ggamma)
Takes place in: cytosol
Where:
  Complex (Ligand/GiPCR) {active} = complex of Ligand, GiPCR
Next: step 24, step 1, step 27, step 13, step 6, step 2, step 11

Step 6. Dissociation
Inputs: Complex (Ligand/GiPCR) {active} [cytosol] + ATP [cytosol]
Outputs: GiPCR [cytosol] + ADP [cytosol] + Ligand
Enzyme or catalyst: GPRK [cytosol]
Where:
  GPRK: family of Homo sapiens GRK3, GRK5, GRK1, GRK6, GRK2, GRK4, GRK7; Bos taurus GRK7, GRK2, GRK1, GRK6, GRK5, GRK3; Canis lupus familiaris GRK2, GRK5, GRK6; Danio rerio grk3, grk1a; Drosophila melanogaster Gprk1; Gallus gallus GRK5; Macaca mulatta GRK1, GRK2, GRK6, GRK7, GRK3, GRK5; Monodelphis domestica F7DA21, A0A5F8GHL2; Mus musculus Grk4, Grk1, Grk6, Grk5, Grk2, Grk3; Pan troglodytes GRK4, GRK3, GRK2, GRK5; Rattus norvegicus Grk5, Grk2, Grk4, Grk1, Grk6
Next: step 7, step 4, step 26

Step 7. Heterodimer association
Inputs: Complex (GsPCR/Gsalpha/ Gbeta/Ggamma) [cytosol] + Ligand
Outputs: Complex (Ligand/GsPCR/ Gsalpha/Ggamma/ Gbeta) {active} [cytosol]
Where:
  Complex (GsPCR/Gsalpha/ Gbeta/Ggamma) = complex of Ggamma, Gsalpha, Gbeta, GsPCR
  Gsalpha: family of Homo sapiens GNAL; Gallus gallus GNAL; Macaca mulatta LOC694289; Monodelphis domestica GNAL; Mus musculus Gnal
  GsPCR: family of Homo sapiens HRH1, ADRB1, HTR1A, ADRB2, HRH4, HTR5A, HTR7, HTR1B, HRH2, SSTR3, SSTR5, HTR1E, GNRHR, HTR2A, SSTR1, HTR4, HRH3, HTR1D, HTR1F, SSTR4, HTR2C, ADRB3, HTR6, HTR2B, SSTR2; Anopheles gambiae 1269400; Bos taurus HTR1B, SSTR1, ADRB1, HTR6, ADRB2, HTR7, HTR4, HRH1, SSTR2, HTR1A, HTR1D, HTR1F, HTR2B, GNRHR, HTR1E; Canis lupus familiaris SSTR1, HTR1D, HTR2C, GNRHR; Danio rerio sstr2a, sstr1a; Drosophila melanogaster AkhR, 5-HT7, 5-HT1A, 5-HT1B, Octbeta1R; Gallus gallus GNRHR2, HTR4; Macaca mulatta HRH2, HTR1E, HTR5A, SSTR3, SSTR1, HTR2C, HTR1F, HTR1D, HTR1B, HRH1, ADRB3, HTR2A, SSTR4, HTR1A, ADRB2, GNRHR2, HTR2B, HRH3, HRH4; Monodelphis domestica HTR1E, GNRHR, HTR1B, SSTR2, SSTR1; Mus musculus Htr2a, Sstr4, Htr2b, Adrb1, Gnrhr, Hrh3, Htr2c, Htr7, Htr1a, Sstr2, Sstr5, Hrh2, Hrh4, Hrh1, Htr5b, Htr6, Htr1b, Htr1d, Sstr3, Adrb3, Htr4, Htr1f, Htr5a, Adrb2, Sstr1; Ornithorhynchus anatinus SSTR2, HTR1F; Pan troglodytes HTR1B, HRH4, GNRHR, HRH1, HTR5A, HTR2B, HTR6, ADRB2, SSTR4, ADRB3, HTR4, HTR1E, ADRB1, HTR1F, HTR1A, HTR1D, HTR2A, HTR2C, SSTR2; Rattus norvegicus Gnrhr, Hrh1, Htr7, Htr4, Sstr2, Adrb3, Adrb2, Htr5a, Htr5b, Htr1b, Sstr3, Htr2b, Htr1f, Htr2a, Htr2c, Hrh2, Htr1d, Hrh3, Adrb1, Hrh4, Sstr5, Htr1a
  Complex (Ligand/GsPCR/ Gsalpha/Ggamma/ Gbeta) {active} = complex of Gbeta, Gsalpha, Ggamma, GsPCR, Ligand
Next: step 8

Step 8. Dissociation
Inputs: GTP + Complex (Ligand/GsPCR/ Gsalpha/Ggamma/ Gbeta) {active}
Outputs: Gsalpha {active} + Complex (GsPCR/Ligand) {active} + GDP + Complex (Gbeta/Ggamma)
Takes place in: cytosol
Where:
  Complex (GsPCR/Ligand) {active} = complex of Ligand, GsPCR
Next: step 9, step 27, step 13, step 2, step 10, step 11

Step 9. Dissociation
Inputs: Complex (GsPCR/Ligand) {active} [cytosol] + ATP [cytosol]
Outputs: GsPCR [cytosol] + ADP [cytosol] + Ligand
Enzyme or catalyst: GPRK [cytosol]
Next: step 7, step 4, step 29

Step 10. State transition
Inputs: Gsalpha {active}
Outputs: P + Gsalpha
Takes place in: cytosol
Enzyme or catalyst: RGS-PX1
Where:
  RGS-PX1: family of Macaca mulatta SNX13; Monodelphis domestica SNX13; Mus musculus Snx13; Pan troglodytes SNX13; Rattus norvegicus Snx13
Next: step 11

Step 11. Heterodimer association
Inputs: Complex (Gbeta/Ggamma) + Gsalpha
Outputs: Complex (Gsalpha/Gbeta/ Ggamma)
Takes place in: cytosol
Where:
  Complex (Gsalpha/Gbeta/ Ggamma) = complex of Ggamma, Gbeta, Gsalpha
Next: step 12

Step 12. Heterodimer association
Inputs: GsPCR + Complex (Gsalpha/Gbeta/ Ggamma)
Outputs: Complex (GsPCR/Gsalpha/ Gbeta/Ggamma)
Takes place in: cytosol
Next: step 7

Step 13. State transition
Inputs: cAMP cyclase
Outputs: cAMP cyclase {active}
Takes place in: cytosol
Enzyme or catalyst: Gsalpha {active}
Inhibited by: Gialpha {active}
Where:
  cAMP cyclase: family of Homo sapiens ADCY9, ADCY5, ADCY4, ADCY6, ADCY8, ADCY2, ADCY1, ADCY7, ADCY3; Bos taurus ADCY6, ADCY9, ADCY2, ADCY8, ADCY1, ADCY3, ADCY5, ADCY7; Caenorhabditis briggsae A0AAE9EGT5; Caenorhabditis elegans acy-1; Canis lupus familiaris ADCY3, ADCY8, ADCY6, ADCY9; Drosophila melanogaster Ac13E; Gallus gallus ADCY9; Macaca mulatta ADCY2, ADCY7, ADCY1, ADCY8, ADCY6, ADCY3; Monodelphis domestica ADCY8, ADCY2; Mus musculus Adcy9, Adcy5, Adcy8, Adcy1, Adcy3, Adcy4, Adcy7, Adcy6, Adcy2; Ornithorhynchus anatinus ADCY2; Pan troglodytes ADCY4, ADCY8, ADCY7, ADCY1, ADCY9, ADCY3; Rattus norvegicus Adcy1, Adcy5, Adcy7, Adcy3, Adcy8, Adcy2, Adcy6, Adcy4
Next: step 14

Step 14. State transition
Inputs: ATP
Outputs: cAMP
Takes place in: cytosol
Enzyme or catalyst: cAMP cyclase {active}
Next: step 15

Step 15. Dissociation
Inputs: Complex (PKA-c/PKA-r)
Outputs: PKA-c {active} + PKA-r
Takes place in: cytosol
Regulated by: cAMP
Where:
  Complex (PKA-c/PKA-r) = complex of PKA-c, PKA-r
  PKA-c: family of Homo sapiens PRKACB, PRKACG, PRKACA; Bos taurus PRKACB, PRKACA; Canis lupus familiaris PRKACA; Danio rerio prkacab, prkacbb; Macaca mulatta PRKACG, PRKACB; Monodelphis domestica PRKACA; Mus musculus Prkaca, Prkacb; Pan troglodytes PRKACG, PRKACA, PRKACB; Rattus norvegicus Prkaca, Prkacb
  PKA-r: family of Homo sapiens PRKAR1B, PRKAR1A, PRKAR2B, PRKAR2A; Bos taurus PRKAR2B, PRKAR1A, PRKAR2A; Canis lupus familiaris PRKAR2A, PRKAR2B; Danio rerio prkar1ab, prkar1aa, prkar1b; Gallus gallus PRKAR1B, PRKAR1A; Macaca mulatta PRKAR2B, PRKAR2A, PRKAR1A; Monodelphis domestica F6R7N8; Mus musculus Prkar2a, Prkar1a, Prkar2b, Prkar1b; Pan troglodytes PRKAR2B, PRKAR2A, PRKAR1A; Rattus norvegicus Prkar2b, Prkar2a
Next: step 20, step 22, step 16

Step 16. State transition
Inputs: Phosphorylase b kinase
Outputs: Phosphorylase b kinase {active}
Takes place in: cytosol
Enzyme or catalyst: PKA-c {active}
Where:
  Phosphorylase b kinase: family of Homo sapiens PHKA1, PHKA2, CALM1, PHKB, PHKG2, PHKG1; Anopheles gambiae 1273314, 4576002; Arabidopsis thaliana CAM7; Bos taurus PHKB, CALM3, PHKA2, PHKG2; Branchiostoma floridae LOC118411306, LOC118427664; Caenorhabditis briggsae A0AAE9EHQ8, A0AAE9CZ65; Caenorhabditis elegans phka-1, cmd-1; Canis lupus familiaris PHKG2; Ciona intestinalis F6T2A6; Danio rerio calm1a; Dictyostelium discoideum calA; Drosophila melanogaster Cam, CG7766, PhKgamma, CG8475; Gallus gallus CALM; Leishmania major LMJF_09_0910; Macaca mulatta PHKG1, PHKG2, PHKB, PHKA1, PHKA2; Monodelphis domestica PHKG2, PHKA2, A0A5F8GT69, A0A5F8GK67; Monosiga brevicollis MONBRDRAFT_11217; Mus musculus Phkg2, Phkg1, Phkb, Phka2, Phka1, Calm3; Mycosarcoma maydis UMAG_03910; Nematostella vectensis NEMVEDRAFT_v1g88970, NEMVEDRAFT_v1g239788; Oryza sativa Japonica Group CAM1-1, CAM2; Pan troglodytes PHKB, PHKG1, PHKA1, PHKG2; Physcomitrium patens LOC112291630, LOC112288078; Puccinia graminis f. sp. tritici CRL 75-36-700-3 PGTG_11337; Rattus norvegicus Phkg2, Phkb, Calm1, Phka1, Phkg1; Strongylocentrotus purpuratus LOC591003; Trichoplax adhaerens TRIADDRAFT_37105
Next: step 17

Step 17. State transition
Inputs: Phosphorylase b
Outputs: Phosphorylase a {active}
Takes place in: cytosol
Enzyme or catalyst: Phosphorylase b kinase {active}
Where:
  Phosphorylase b: family of Homo sapiens PYGB, PYGL, PYGM; Bos taurus PYGL, PYGM; Canis lupus familiaris PYGM, PYGL; Gallus gallus PYGB; Macaca mulatta PYGL, PYGM; Monodelphis domestica PYGB, PYGL; Mus musculus Pygm, Pygb, Pygl; Pan troglodytes PYGM, PYGL; Rattus norvegicus Pygb, Pygm, Pygl
  Phosphorylase a: family of Homo sapiens PYGB, PYGL, PYGM; Bos taurus PYGL, PYGM; Canis lupus familiaris PYGM, PYGL; Gallus gallus PYGB; Macaca mulatta PYGL, PYGM; Monodelphis domestica PYGB, PYGL; Mus musculus Pygm, Pygb, Pygl; Pan troglodytes PYGM, PYGL; Rattus norvegicus Pygb, Pygm, Pygl
Next: step 18

Step 18. State transition
Inputs: Glycogen
Outputs: Glycogen-1-phosphate
Takes place in: cytosol
Enzyme or catalyst: Phosphorylase a {active}
Next: step 19

Step 19. State transition
Inputs: Glycogen-1-phosphate
Outputs: Glycogen
Takes place in: cytosol
Enzyme or catalyst: Glycogen synthase D {active}
Where:
  Glycogen synthase D: family of Homo sapiens GYS2, GYS1; Bos taurus GYS1, GYS2; Canis lupus familiaris GYS2, GYS1; Macaca mulatta GYS1, GYS2; Monodelphis domestica GYS2; Mus musculus Gys2, Gys1; Ornithorhynchus anatinus GYS1; Pan troglodytes GYS2, GYS1; Rattus norvegicus Gys1
Next: step 18

Step 20. State transition
Inputs: CREB
Outputs: CREB {active}
Takes place in: nucleus
Enzyme or catalyst: PKA-c {active} [cytosol]
Where:
  CREB: family of Homo sapiens CREB3L1, CREB5, EP300, CREBBP, CREB1, CREB3L2, CREB3L4, CREB3, CREB3L3; Arabidopsis thaliana HAC5, HAC1, HAC4, HAC12, HAC2; Bos taurus CREB3, CREBBP, CREB3L1, CREB3L2, EP300; Caenorhabditis elegans cbp-1; Canis lupus familiaris CREB3L1, CREBBP; Drosophila melanogaster CrebA, CrebB; Macaca mulatta CREB3L4, CREB3L1, CREB3, EP300, CREBBP; Monodelphis domestica CREB1, CREBBP; Mus musculus Creb3l4, Crebbp, Creb3l2, Creb1, Creb3l3, Creb3, Ep300, Creb5, Creb3l1; Pan troglodytes CREB3L2, CREB3L1, CREB3L3, CREB3L4, CREBBP, EP300; Rattus norvegicus Creb3l1, Crebbp, Creb1, Creb3l4, Creb5, Creb3l3, Creb3l2
Next: step 21

Step 21. Heterodimer association
Inputs: CREB {active} + CPB
Outputs: Complex (CREB/CPB) {active}
Takes place in: nucleus
Where:
  CPB: family of Homo sapiens CREB3L4, CREM, CREBBP, CREB3L3; Bos taurus CREB3, CREBBP, CREB1; Canis lupus familiaris CREBBP; Gallus gallus RCJMB04_15e18; Macaca mulatta CREB3L4, CREBBP; Monodelphis domestica CREB1, CREM, CREBBP; Mus musculus Crem, Creb3l3, Creb3, Creb3l4, Crebbp; Pan troglodytes CREB3L3, CREB3L4, CREBBP; Rattus norvegicus Creb1, Crebbp, Creb3l3
  Complex (CREB/CPB) {active} = complex of CPB, CREB {active}
Next: Transcription

Step 22. State transition
Inputs: GSK
Outputs: GSK {active}
Takes place in: cytosol
Enzyme or catalyst: PKA-c {active}
Where:
  GSK: family of Homo sapiens GSK3B, GSK3A; Bos taurus GSK3A; Canis lupus familiaris GSK3A; Danio rerio gsk3ba; Gallus gallus GSK3A; Macaca mulatta GSK3B; Monodelphis domestica GSK3B; Mus musculus Gsk3a, Gsk3b; Pan troglodytes GSK3A; Rattus norvegicus Gsk3b, Gsk3a
Next: step 23

Step 23. State transition
Inputs: Glycogen synthase D {active}
Outputs: Glycogen synthase D
Takes place in: cytosol
Enzyme or catalyst: GSK {active}

Step 24. State transition
Inputs: Rap1GAPII
Outputs: Rap1GAPII {active}
Takes place in: cytosol
Enzyme or catalyst: Gialpha {active}
Next: step 25

Step 25. State transition
Inputs: Rap1
Outputs: P + Rap1
Takes place in: cytosol
Enzyme or catalyst: Rap1GAPII {active}
Where:
  Rap1: family of Homo sapiens RAP1A, RAP1B; Bos taurus RAP1B, RAP1A; Canis lupus familiaris RAP1B; Danio rerio rap1aa, rap1ab, rap1b; Gallus gallus RAP1B; Macaca mulatta LOC693750, RAP1A; Monodelphis domestica RAP1B; Mus musculus Rap1b, Rap1a; Nematostella vectensis NEMVEDRAFT_v1g187791; Ornithorhynchus anatinus RAP1B; Pan troglodytes RAP1B, RAP1A; Rattus norvegicus Rap1a, Rap1b; Xenopus tropicalis rap1b

Step 26. Heterodimer association
Inputs: GiPCR + Arrestin
Outputs: Complex (GiPCR/Arrestin)
Takes place in: cytosol
Where:
  Complex (GiPCR/Arrestin) = complex of Arrestin, GiPCR
Next: GPCR endocytosis

Step 27. State transition
Inputs: GIRK
Outputs: GIRK {active}
Takes place in: cytosol
Regulated by: Complex (Gbeta/Ggamma)
Where:
  GIRK: family of Homo sapiens KCNJ3, KCNJ6, KCNJ9, KCNJ5; Bos taurus KCNJ6, KCNJ5, KCNJ3; Gallus gallus KCNJ3; Macaca mulatta KCNJ5, KCNJ3, KCNJ6; Monodelphis domestica A0A5F8HDP0, KCNJ6; Mus musculus Kcnj6, Kcnj9, Kcnj5, Kcnj3; Ornithorhynchus anatinus KCNJ6; Pan troglodytes KCNJ3; Rattus norvegicus Kcnj6, Kcnj3, Kcnj9
Next: step 28

Step 28. Transport
Inputs: K+
Outputs: K+ [cytosol]
Activators (+): GIRK {active} [cytosol]

Step 29. Heterodimer association
Inputs: GsPCR + Arrestin
Outputs: Complex (GsPCR/Arrestin)
Takes place in: cytosol
Where:
  Complex (GsPCR/Arrestin) = complex of GsPCR, Arrestin
Next: GPCR endocytosis

Participating genes (149): ADCY1, ADCY2, ADCY3, ADCY4, ADCY5, ADCY6, ADCY7, ADCY8, ADCY9, ADORA1, ADORA2A, ADORA2B, ADORA3, ADRA1A, ADRA1B, ADRA1D, ADRA2B, ADRA2C, ADRB1, ADRB2, ADRB3, CALM1, CHRM1, CHRM2, CHRM3, CHRM4, CHRM5, CLTA, CLTB, CLTC, CLTCL1, CREB1, CREB3, CREB3L1, CREB3L2, CREB3L3, CREB3L4, CREB5, CREBBP, CREM, DRD1, DRD2, DRD4, DRD5, EP300, GNAI1, GNAI2, GNAI3, GNAL, GNB1, GNB2, GNG10, GNG12, GNG2, GNG3, GNG4, GNG5, GNG7, GNG8, GNGT1, GNGT2, GNRHR, GPR50, GPSM1, GPSM2, GRK1, GRK2, GRK3, GRK4, GRK5, GRK6, GRK7, GRM1, GRM2, GRM3, GRM4, GRM5, GRM6, GRM7, GRM8, GSK3A, GSK3B, GYS1, GYS2, HRH1, HRH2, HRH3, HRH4, HTR1A, HTR1B, HTR1D, HTR1E, HTR1F, HTR2A, HTR2B, HTR2C, HTR4, HTR5A, HTR6, HTR7, KCNJ3, KCNJ5, KCNJ6, KCNJ9, MTNR1A, MTNR1B, OPRD1, OPRK1, OPRL1, OPRM1, PHKA1, PHKA2, PHKB, PHKG1, PHKG2, PRKACA, PRKACB, PRKACG, PRKAR1A, PRKAR1B, PRKAR2A, PRKAR2B, PYGB, PYGL, PYGM, RAP1A, RAP1B, RGS1, RGS11, RGS12, RGS13, RGS14, RGS16, RGS17, RGS18, RGS19, RGS2, RGS3, RGS4, RGS5, RGS6, RGS7, RGS8, RGS9, SSTR1, SSTR2, SSTR3, SSTR4, SSTR5

These steps make up the pathway: Heterotrimeric G-protein signaling pathway-Gi alpha and Gs alpha mediated pathway
PANTHER Pathway P00026

Outcomes:
- GPCR endocytosis: activators (+): Complex (GsPCR/Arrestin)
- GPCR endocytosis: activators (+): Complex (GiPCR/Arrestin)
- GPCR endocytosis: regulated by: Clathrin
- Transcription: activators (+): Complex (CREB/CPB) {active}

Gi alpha and Gs alpha mediated pathways are G-protein receptor activated pathways. A number of activated receptors can bind to and activate the associated heterotrimeric G-protein consisting of either Gi alpha or Gs alpha. The activated, GTP-bound G alpha subunit dissociates from its cognate beta gamma subunit and is free to effect downstream signaling molecules. In the case of Gi alpha, G-protein inwardly rectifying potassium channels are activated and adenylyl cyclase is inhibited. In contrast, Gs alpha activates adenylyl cyclase. The countering effects of Gi alpha and Gs alpha regulate the overall downstream effect of multisourse input from various associated G-protein coupled receptors.